Clotrimazole
Homo sapiens, Comparative Toxicogenomics Database, MeSH D003022

Clotrimazole results in decreased activity of protein:
- CYP1A1, CYP1B1 (PMID 33814510)
- ABCB11 (PMID 24014644)
- ADCY9 (PMID 30607468)
- CYP17A1 (PMID 31330226)
- CYP19A1 (PMID 15554355)
- CYP2C8 (PMID 15601807)
- CYP3A4 (PMID 15135088)
- CYP51A1 (PMID 16989930)
- KCNH2 (PMID 28551711)
- KCNN4 (PMID 14985237)
- NR1I3 (PMID 21315811)

Clotrimazole results in increased expression of mRNA:
- ABCC3, ATF3 (PMID 27507784)
- CXCL8, DNAJB4 (PMID 27965148)
- ABCC2 (PMID 11836020)
- CYP3A4 (PMID 12505310)
- CYP3A7 (PMID 12673034)
- IGFBP1 (PMID 12659874)
- NR1I2 (PMID 17998298)

Clotrimazole results in increased expression of protein:
- ABCB1, CYP3A4, CYP3A5 (PMID 8632764)
- GFAP, TP53 (PMID 10223459)
- ABCC2 (PMID 11836020)
- CYP2B6 (PMID 12571232)

Clotrimazole results in increased activity of protein:
- CYP3A4, NR1I2 (PMID 12065438)
- AHR (PMID 26187274)
- CYP2B6 (PMID 14977870)
- HSF1 (PMID 34170685)
- NR1I3 (PMID 16919048)

Clotrimazole binds to protein:
- ABCB1 (PMID 8917702)
- CYP2C9 (PMID 29621561)
- NR1I3 (PMID 23015691)

Clotrimazole results in decreased expression of:
- CDK1, CDK4, CDKN1A (PMID 20724915)

Clotrimazole results in decreased expression of protein:
- FOS, MYC (PMID 10223459)

Clotrimazole results in decreased expression of mRNA:
- HK2, PFKM (PMID 25863232)

Clotrimazole results in increased secretion of protein:
- IGFBP1 (PMID 12659874)
- VEGFA (PMID 25863232)

Clotrimazole results in increased expression of:
- CDKN1B (PMID 20724915)

Clotrimazole binds to protein alternative form:
- CYP2C9 (PMID 29621561)

Clotrimazole results in increased phosphorylation of protein:
- EIF2A (PMID 23405127)

Clotrimazole affects the localization of protein:
- HK2 (PMID 20724915)

Clotrimazole results in decreased activity of protein alternative form:
- NR1I3 (PMID 21778469)

Clotrimazole results in increased activity of protein alternative form:
- NR1I3 (PMID 21315811)

Clotrimazole affects the expression of mRNA:
- UGT1A1 (PMID 15849716)

Interactions in context:
- Clotrimazole inhibits the reaction [ABCB1 protein results in increased export of Doxorubicin] (PMID 8917702)
- Clotrimazole inhibits the reaction [ABCB1 protein results in increased secretion of fluorexon] (PMID 12235267)
- Clotrimazole inhibits the reaction [ABCB1 protein results in increased secretion of Vinblastine] (PMID 12235267)
- Clotrimazole inhibits the reaction [ABCB11 protein results in increased transport of Taurocholic Acid] (PMID 24014644)
- MAPK14 promotes the reaction [Clotrimazole results in increased expression of ABCC3 mRNA] (PMID 27507784)
- SB 203580 inhibits the reaction [Clotrimazole results in increased expression of ABCC3 mRNA] (PMID 27507784)
- SB 203580 inhibits the reaction [Clotrimazole results in increased expression of ATF3 mRNA] (PMID 27507784)
- Clotrimazole inhibits the reaction [Benzo(a)pyrene results in increased expression of CASP3 mRNA] (PMID 24239969)
- Clotrimazole results in increased expression of and results in increased activity of CYP2B6 protein (PMID 12695351)
- Dexamethasone promotes the reaction [NR3C1 protein affects the reaction [NR1I2 protein promotes the reaction [Clotrimazole results in increased expression of CYP2B6 mRNA]]] (PMID 12695351)
- NR1I2 protein affects the reaction [Clotrimazole results in increased expression of and results in increased activity of CYP2B6 protein] (PMID 12695351)
- NR1I2 protein promotes the reaction [Clotrimazole results in increased expression of CYP2B6 mRNA] (PMID 12695351)
- Clotrimazole inhibits the reaction [CYP2C9 protein affects the metabolism of Diclofenac] (PMID 16081671)
- Clotrimazole results in increased activity of and results in increased expression of CYP2C9 protein (PMID 19202563)
- Clotrimazole inhibits the reaction [CYP3A4 protein results in increased oxidation of 7-benzyloxy-4-trifluoromethylcoumarin] (PMID 19299527)
- Clotrimazole promotes the reaction [NR1I2 results in increased expression of CYP3A4 mRNA] (PMID 17998298)
- NR1I2 protein promotes the reaction [Clotrimazole results in increased expression of CYP3A4 mRNA] (PMID 27507784)
- CYP51A1 gene results in decreased susceptibility to Clotrimazole (PMID 18694951)
- [Clotrimazole results in increased phosphorylation of EIF2A protein] which results in increased expression of TMEFF2 protein (PMID 23405127)
- Clotrimazole inhibits the reaction [F2RL1 protein results in increased transport of Chlorides] (PMID 11804840)
- Clotrimazole inhibits the reaction [GSTP1 protein results in increased metabolism of 1-chloro-2,4-dinitrobenzene-glutathione conjugate] (PMID 23769903)
- Clotrimazole inhibits the reaction [[Ionomycin co-treated with Tetraethylammonium] results in increased activity of KCNN4 protein] (PMID 14985237)
- Clotrimazole promotes the reaction [NR1I2 protein binds to NCOA1 protein] (PMID 17998298)
- Clotrimazole promotes the reaction [NR1I3 protein modified form binds to NCOA1 protein] (PMID 21924250)
- Clotrimazole binds to and results in increased activity of NR1I2 protein (PMID 14977870, 15849716, 17998298)
- androstan-3-ol inhibits the reaction [Clotrimazole binds to NR1I3 protein] (PMID 23015691)
- bisphenol AF inhibits the reaction [Clotrimazole binds to NR1I3 protein] (PMID 31195007)
- bisphenol A inhibits the reaction [Clotrimazole binds to NR1I3 protein] (PMID 31195007)
- bisphenol B inhibits the reaction [Clotrimazole binds to NR1I3 protein] (PMID 31195007)
- bisphenol Z inhibits the reaction [Clotrimazole binds to NR1I3 protein] (PMID 31195007)
- Clotrimazole binds to and affects the activity of NR1I3 protein (PMID 20686338)
- Clotrimazole binds to and results in decreased activity of NR1I3 protein (PMID 15905360)
- Clotrimazole binds to and results in increased activity of and results in increased localization of NR1I3 protein mutant form (PMID 20686338)
- Clotrimazole binds to and results in increased activity of NR1I3 protein alternative form (PMID 20869355, 31312845)
- Clotrimazole inhibits the reaction [4-nonylphenol results in increased activity of NR1I3 protein] (PMID 21315811)
- Clotrimazole inhibits the reaction [6-(4-chlorophenyl)imidazo(2,1-b)(1,3)thiazole-5-carbaldehyde O-(3,4-dichlorobenzyl)oxime binds to and results in increased activity of NR1I3 protein mutant form] (PMID 20686338)
- [Clotrimazole results in decreased activity of TRPM2 protein] inhibits the reaction [Mustard Gas results in increased abundance of Calcium] (PMID 22036725)
- [Clotrimazole co-treated with Imatinib Mesylate] results in increased secretion of VEGFA protein (PMID 25863232)

Effects on cell and tissue processes:
- Cisplatin promotes the reaction [Clotrimazole results in increased apoptotic process], in Brain, Cell Line, Tumor (PMID 10223459)
- Clotrimazole inhibits the reaction [Benzo(a)pyrene results in increased apoptotic process], in Keratinocytes, Cell Line (PMID 24239969)
- Clotrimazole promotes the reaction [Cisplatin results in increased apoptotic process], in Brain, Cell Line, Tumor (PMID 10223459)
- Clotrimazole results in increased apoptotic process, in Colon, Cell Line, Tumor (PMID 12452064)
- Clotrimazole results in increased apoptotic process, in Neuroglia, Cell Line, Tumor (PMID 20724915)
- Clotrimazole results in increased apoptotic process, in Brain, Cell Line, Tumor (PMID 10223459)
- Clotrimazole results in decreased ATP biosynthetic process, in Breast, Cell Line, Tumor (PMID 25863232)
- [Imatinib Mesylate co-treated with Clotrimazole] results in decreased ATP biosynthetic process, in Breast, Cell Line, Tumor (PMID 25863232)
- Clotrimazole inhibits the reaction [KNG1 protein results in increased calcium-mediated signaling], in Myocytes, Smooth Muscle, Cells, Cultured (PMID 11129088)
- Clotrimazole results in decreased calcium-mediated signaling, in Breast, Cell Line, Tumor (PMID 14985237)
- Astemizole promotes the reaction [Clotrimazole results in decreased cell cycle], in Breast, Cell Line, Tumor (PMID 14985237)
- Clotrimazole results in decreased cell cycle, in Neuroglia, Cell Line, Tumor (PMID 20724915)
- Clotrimazole results in decreased cell cycle, in Brain, Cell Line, Tumor (PMID 10223459, 16121977)
- Clotrimazole results in decreased cell cycle, in Breast, Cell Line, Tumor (PMID 14985237)
- Clotrimazole results in increased cell differentiation, in Brain, Cell Line, Tumor (PMID 10223459, 16121977)
- [Astemizole co-treated with Clotrimazole] results in decreased cell population proliferation, in Breast, Cell Line, Tumor (PMID 14985237)
- Clotrimazole inhibits the reaction [KNG1 protein results in increased cell population proliferation], in Myocytes, Smooth Muscle, Cells, Cultured (PMID 11129088)
- Clotrimazole promotes the reaction [Imatinib Mesylate results in decreased cell population proliferation], in Hep G2 Cells (PMID 25863232)
- Clotrimazole promotes the reaction [Imatinib Mesylate results in decreased cell population proliferation], in Breast, Cell Line, Tumor (PMID 25863232)
- [Clotrimazole results in decreased activity of KCNN4 protein] which results in decreased cell population proliferation, in Breast, Cell Line, Tumor (PMID 14985237)
- Clotrimazole results in decreased cell population proliferation, in Lung (PMID 7585119)
- Clotrimazole results in decreased cell population proliferation, in Brain, Cell Line, Tumor (PMID 10223459, 16121977)
- Clotrimazole results in decreased cell population proliferation, in Breast, Cell Line, Tumor (PMID 14985237, 25863232)
- Clotrimazole results in decreased cell population proliferation, in Hep G2 Cells (PMID 25863232)
- Imatinib Mesylate promotes the reaction [Clotrimazole results in decreased cell population proliferation], in Hep G2 Cells (PMID 25863232)
- Imatinib Mesylate promotes the reaction [Clotrimazole results in decreased cell population proliferation], in Breast, Cell Line, Tumor (PMID 25863232)
- Clotrimazole promotes the reaction [Imatinib Mesylate results in decreased glucose metabolic process], in Breast, Cell Line, Tumor (PMID 25863232)
- Clotrimazole results in decreased glucose metabolic process, in Breast, Cell Line, Tumor (PMID 25863232)
- Imatinib Mesylate promotes the reaction [Clotrimazole results in decreased glucose metabolic process], in Breast, Cell Line, Tumor (PMID 25863232)
- Clotrimazole results in increased negative regulation of cell population proliferation, in Adrenal Cortex, Cell Line, Tumor (PMID 31330226)
- Clotrimazole results in increased negative regulation of cell population proliferation, in Hep G2 Cells (PMID 31549662)
- [Clotrimazole results in decreased activity of CYP17A1 protein] which results in increased negative regulation of lyase activity, in Adrenal Cortex, Cell Line, Tumor (PMID 31330226)
- [[Clotrimazole results in decreased activity of CYP17A1 protein] which results in increased negative regulation of lyase activity] which results in increased chemical synthesis of Androstenedione, in Adrenal Cortex, Cell Line, Tumor (PMID 31330226)
- [[Clotrimazole results in decreased activity of CYP17A1 protein] which results in increased negative regulation of lyase activity] which results in increased metabolism of 17-alpha-Hydroxyprogesterone, in Adrenal Cortex, Cell Line, Tumor (PMID 31330226)
- Clotrimazole results in increased negative regulation of steroid hormone biosynthetic process, in Adrenal Cortex, Cell Line, Tumor (PMID 31330226)
- [Clotrimazole results in increased negative regulation of steroid hormone biosynthetic process] which results in decreased abundance of 17-alpha-Hydroxypregnenolone, in Adrenal Cortex, Cell Line, Tumor (PMID 31330226)
- [Clotrimazole results in increased negative regulation of steroid hormone biosynthetic process] which results in decreased abundance of 17-alpha-Hydroxyprogesterone, in Adrenal Cortex, Cell Line, Tumor (PMID 31330226)
- [Clotrimazole results in increased negative regulation of steroid hormone biosynthetic process] which results in decreased abundance of Androstenedione, in Adrenal Cortex, Cell Line, Tumor (PMID 31330226)
- [Clotrimazole results in increased negative regulation of steroid hormone biosynthetic process] which results in decreased abundance of Cortisone, in Adrenal Cortex, Cell Line, Tumor (PMID 31330226)
- [Clotrimazole results in increased negative regulation of steroid hormone biosynthetic process] which results in decreased abundance of Cortodoxone, in Adrenal Cortex, Cell Line, Tumor (PMID 31330226)
- [Clotrimazole results in increased negative regulation of steroid hormone biosynthetic process] which results in decreased abundance of Dehydroepiandrosterone, in Adrenal Cortex, Cell Line, Tumor (PMID 31330226)
- [Clotrimazole results in increased negative regulation of steroid hormone biosynthetic process] which results in decreased abundance of Desoxycorticosterone, in Adrenal Cortex, Cell Line, Tumor (PMID 31330226)
- [Clotrimazole results in increased negative regulation of steroid hormone biosynthetic process] which results in decreased abundance of Estradiol, in Adrenal Cortex, Cell Line, Tumor (PMID 31330226)
- [Clotrimazole results in increased negative regulation of steroid hormone biosynthetic process] which results in decreased abundance of Estrone, in Adrenal Cortex, Cell Line, Tumor (PMID 31330226)
- [Clotrimazole results in increased negative regulation of steroid hormone biosynthetic process] which results in decreased abundance of Hydrocortisone, in Adrenal Cortex, Cell Line, Tumor (PMID 31330226)
- [Clotrimazole results in increased negative regulation of steroid hormone biosynthetic process] which results in decreased abundance of Pregnenolone, in Adrenal Cortex, Cell Line, Tumor (PMID 31330226)
- [Clotrimazole results in increased negative regulation of steroid hormone biosynthetic process] which results in decreased abundance of Progesterone, in Adrenal Cortex, Cell Line, Tumor (PMID 31330226)
- [Clotrimazole results in increased negative regulation of steroid hormone biosynthetic process] which results in decreased abundance of Testosterone, in Adrenal Cortex, Cell Line, Tumor (PMID 31330226)
- Clotrimazole promotes the reaction [Imatinib Mesylate results in increased nitric oxide biosynthetic process], in Breast, Cell Line, Tumor (PMID 25863232)
- Clotrimazole results in increased nitric oxide biosynthetic process, in Breast, Cell Line, Tumor (PMID 25863232)
- Imatinib Mesylate promotes the reaction [Clotrimazole results in increased nitric oxide biosynthetic process], in Breast, Cell Line, Tumor (PMID 25863232)
- Clotrimazole results in increased positive regulation of cell death, in Hep G2 Cells (PMID 27507784)
- CYP51A1 gene inhibits the reaction [Clotrimazole results in decreased positive regulation of cell population proliferation] (PMID 18694951)
- Clotrimazole results in increased positive regulation of p38MAPK cascade, in Hep G2 Cells (PMID 27507784)
- Clotrimazole results in decreased pyruvate kinase activity, in Breast, Cell Line, Tumor (PMID 25863232)
- Imatinib Mesylate promotes the reaction [Clotrimazole results in decreased pyruvate kinase activity], in Breast, Cell Line, Tumor (PMID 25863232)
- Clotrimazole results in increased regulation of membrane potential, in Breast, Cell Line, Tumor (PMID 14985237)
- Clotrimazole affects regulation of steroid biosynthetic process, in Adrenal Cortex, Cell Line, Tumor (PMID 26781511)
- Clotrimazole results in decreased respiratory electron transport chain, in Kidney Tubules, Proximal, Cells, Cultured, Mitochondria (PMID 25926417)
- Clotrimazole promotes the reaction [KNG1 protein results in increased vasodilation], in Arteries (PMID 11129088)
- Clotrimazole results in decreased xenobiotic metabolic process, in Myocytes, Cardiac, Cell Line (PMID 24021950)
- [Clotrimazole results in decreased xenobiotic metabolic process] which results in decreased hydroxylation of Terfenadine, in Myocytes, Cardiac, Cell Line (PMID 24021950)
